# Ran-specific GTPase-activating protein (gene RANBP1, UniProt P43487, HMDBP08520, locus 22q11.21); also called Ran-binding protein 1, RanBP1

Organism: Homo sapiens
General function: Involved in intracellular transport
Specific function: Inhibits GTP exchange on Ran. Forms a Ran-GTP-RANBP1 trimeric complex. Increase GTP hydrolysis induced by the Ran GTPase activating protein RANGAP1. May act in an intracellular signaling pathway which may control the progression through the cell cycle by regulating the transport of protein and nucleic acids across the nuclear membrane
Domains: Ran_BP1 (PF00638)

## Associated metabolites
Guanosine triphosphate

## Gene Ontology
Process: establishment of localization; transport; intracellular transport

## References
PMID 19608861, PMID 18669648, PMID 19413330, PMID 17287340, PMID 16959974, PMID 15461802, PMID 7882974, PMID 7616957